aox5 (ZFIN:ZDB-GENE-001205-2)
Organism: Danio rerio
Type: Gene Ontology causal activity model

Other statements:
- aox5 (located in cytoplasm) [PMID 18417109]